One subsystem of iUTI89_1310, a genome-scale metabolic model of Escherichia coli UTI89: 228 reactions and 180 genes (part 1 of 2).

1. Acyl-carrier protein synthase, EC 2.7.8.7
   Apoprotein + CoA -> Acyl carrier protein + H+ + Adenosine 3',5'-bisphosphate  (cytosol)
   Genes: acpT or acpS

2. 4-amino-4-deoxychorismate synthase, EC 2.6.1.85
   Chorismate + L-Glutamine -> 4-amino-4-deoxychorismate + L-Glutamate  (cytosol)
   Genes: pabA and pabB

3. 4-aminobenzoate synthase, EC 4.1.3.38
   4-amino-4-deoxychorismate -> 4-Aminobenzoate + H+ + Pyruvate  (cytosol)
   Genes: pabC

4. Dihydropteroate synthase, EC 2.5.1.15
   4-Aminobenzoate + 6-hydroxymethyl-dihydropterin pyrophosphate -> Dihydropteroate + Diphosphate  (cytosol)
   Genes: folP

5. Dihydrofolate synthase, EC 6.3.2.12, 6.3.2.17
   ATP + Dihydropteroate + L-Glutamate -> ADP + 7,8-Dihydrofolate + H+ + Phosphate  (cytosol)
   Genes: folC

6. Dihydrofolate reductase, EC 1.5.1.3
   7,8-Dihydrofolate + H+ + NADPH <-> NADP+ + 5,6,7,8-Tetrahydrofolate  (cytosol)
   Genes: ydgB or folA

7. 1-deoxy-D-xylulose 5-phosphate synthase, EC 2.2.1.7
   Glyceraldehyde 3-phosphate + H+ + Pyruvate -> CO2 + 1-deoxy-D-xylulose 5-phosphate  (cytosol)
   Genes: dxs

8. 1-deoxy-D-xylulose reductoisomerase, EC 1.1.1.267
   1-deoxy-D-xylulose 5-phosphate + H+ + NADPH -> 2-C-methyl-D-erythritol 4-phosphate + NADP+  (cytosol)
   Genes: dxr

9. 2-C-methyl-D-erythritol 4-phosphate cytidylyltransferase, EC 2.7.7.60
   2-C-methyl-D-erythritol 4-phosphate + CTP + H+ -> 4-(cytidine 5'-diphospho)-2-C-methyl-D-erythritol + Diphosphate  (cytosol)
   Genes: ygbP

10. 4-(cytidine 5'-diphospho)-2-C-methyl-D-erythritol kinase, EC 2.7.1.148
   4-(cytidine 5'-diphospho)-2-C-methyl-D-erythritol + ATP -> 2-phospho-4-(cytidine 5'-diphospho)-2-C-methyl-D-erythritol + ADP + H+  (cytosol)
   Genes: ychB

11. 2-C-methyl-D-erythritol 2,4-cyclodiphosphate synthase, EC 4.6.1.12
   2-phospho-4-(cytidine 5'-diphospho)-2-C-methyl-D-erythritol -> 2-C-methyl-D-erythritol 2,4-cyclodiphosphate + CMP  (cytosol)
   Genes: ygbB

12. 2C-methyl-D-erythritol 2,4 cyclodiphosphate dehydratase
   2-C-methyl-D-erythritol 2,4-cyclodiphosphate + 2 Flavodoxin reduced + H+ -> 2 Flavodoxin semi oxidized + 1-hydroxy-2-methyl-2-(E)-butenyl 4-diphosphate + H2O  (cytosol)
   Genes: (fldB and gcpE) or (fldA and gcpE)

13. 1-hydroxy-2-methyl-2-(E)-butenyl 4-diphosphate reductase (dmpp), EC 1.17.1.2
   1-hydroxy-2-methyl-2-(E)-butenyl 4-diphosphate + H+ + NADH -> Dimethylallyl diphosphate + H2O + NAD+  (cytosol)
   Genes: lytB

14. Dimethylallyltranstransferase, EC 2.5.1.1
   Dimethylallyl diphosphate + Isopentenyl diphosphate -> Geranyl diphosphate + Diphosphate  (cytosol)
   Genes: ispA

15. Geranyltranstransferase, EC 2.5.1.10
   Geranyl diphosphate + Isopentenyl diphosphate -> Farnesyl diphosphate + Diphosphate  (cytosol)
   Genes: ispA

16. Heme O synthase, EC 2.5.1.-
   Farnesyl diphosphate + H2O + Protoheme -> Heme O + Diphosphate  (cytosol)
   Genes: cyoE

17. Octaprenyl pyrophosphate synthase, EC 2.5.1.90
   Farnesyl diphosphate + 5 Isopentenyl diphosphate -> All-trans-Octaprenyl diphosphate + 5 Diphosphate  (cytosol)
   Genes: ispB

18. 1,4-dihydroxy-2-naphthoate octaprenyltransferase, EC 2.5.1.74
   1,4-Dihydroxy-2-naphthoate + H+ + All-trans-Octaprenyl diphosphate -> 2-Demethylmenaquinol 8 + CO2 + Diphosphate  (cytosol)
   Genes: menA

19. S-adenosylmethione:2-demthylmenaquinole methyltransferase (menaquinone 8), EC 2.1.1.163
   2-Demethylmenaquinol 8 + S-Adenosyl-L-methionine -> S-Adenosyl-L-homocysteine + H+ + Menaquinol 8  (cytosol)
   Genes: ubiE

20. Hydroxybenzoate octaprenyltransferase, EC 2.5.1.39
   4-Hydroxybenzoate + All-trans-Octaprenyl diphosphate -> 3-Octaprenyl-4-hydroxybenzoate + Diphosphate  (cytosol)
   Genes: ubiA

21. Octaprenyl-hydroxybenzoate decarboxylase, EC 4.1.1.98
   3-Octaprenyl-4-hydroxybenzoate + H+ -> 2-Octaprenylphenol + CO2  (cytosol)
   Genes: yigC and ubiX

22. 2-Octaprenylphenol hydroxylase
   2-Octaprenylphenol + 0.5 O2 -> 2-Octaprenyl-6-hydroxyphenol  (cytosol)
   Genes: ubiB

23. 2-octaprenyl-6-hydroxyphenol methylase, EC 2.1.1.222
   2-Octaprenyl-6-hydroxyphenol + S-Adenosyl-L-methionine -> 2-Octaprenyl-6-methoxyphenol + S-Adenosyl-L-homocysteine + H+  (cytosol)
   Genes: ubiG

24. 2-octaprenyl-6-methoxyphenol hydroxylase
   2-Octaprenyl-6-methoxyphenol + 0.5 O2 -> 2-Octaprenyl-6-methoxy-1,4-benzoquinol  (cytosol)
   Genes: ubiH

25. 2-Octaprenyl-6-methoxy-benzoquinol methylase, EC 2.1.1.201
   2-Octaprenyl-6-methoxy-1,4-benzoquinol + S-Adenosyl-L-methionine -> 2-Octaprenyl-3-methyl-6-methoxy- 1,4-benzoquinol + S-Adenosyl-L-homocysteine + H+  (cytosol)
   Genes: ubiE

26. 2-Octaprenyl-3-methyl-6-methoxy-1,4-benzoquinol hydroxylase
   2-Octaprenyl-3-methyl-6-methoxy- 1,4-benzoquinol + 0.5 O2 -> 2-Octaprenyl-3-methyl-5-hydroxy-6-methoxy-1,4-benzoquinol  (cytosol)
   Genes: yleB

27. 3-Dimethylubiquinonol 3-methyltransferase, EC 2.1.1.64
   2-Octaprenyl-3-methyl-5-hydroxy-6-methoxy-1,4-benzoquinol + S-Adenosyl-L-methionine -> S-Adenosyl-L-homocysteine + H+ + Ubiquinol-8  (cytosol)
   Genes: ubiG

28. 2-Octaprenyl-3-methyl-6-methoxy-1,4-benzoquinol hydroxylase (anaerobic)
   2-Octaprenyl-3-methyl-6-methoxy- 1,4-benzoquinol + 2 ATP + 3 H2O + NAD+ -> 2-Octaprenyl-3-methyl-5-hydroxy-6-methoxy-1,4-benzoquinol + 2 ADP + 3 H+ + NADH + 2 Phosphate  (cytosol)

29. 2-octaprenyl-6-methoxyphenol hydroxylase (anaerobic)
   2-Octaprenyl-6-methoxyphenol + 2 ATP + 3 H2O + NAD+ -> 2-Octaprenyl-6-methoxy-1,4-benzoquinol + 2 ADP + 3 H+ + NADH + 2 Phosphate  (cytosol)

30. 2-Octaprenylphenol hydroxylase (anaerobic)
   2-Octaprenylphenol + 2 ATP + 3 H2O + NAD+ -> 2-Octaprenyl-6-hydroxyphenol + 2 ADP + 3 H+ + NADH + 2 Phosphate  (cytosol)

31. Undecaprenyl diphosphate synthase, EC 2.5.1.31
   Farnesyl diphosphate + 8 Isopentenyl diphosphate -> 8 Diphosphate + Undecaprenyl diphosphate  (cytosol)
   Genes: uppS

32. Isopentenyl-diphosphate D-isomerase, EC 5.3.3.2
   Isopentenyl diphosphate <-> Dimethylallyl diphosphate  (cytosol)
   Genes: UTI89_C3274

33. 1-hydroxy-2-methyl-2-(E)-butenyl 4-diphosphate reductase (ipdp), EC 1.17.1.2
   1-hydroxy-2-methyl-2-(E)-butenyl 4-diphosphate + H+ + NADH -> H2O + Isopentenyl diphosphate + NAD+  (cytosol)
   Genes: lytB

34. 2C-methyl-D-erythritol 2,4 cyclodiphosphate dehydratase
   2-C-methyl-D-erythritol 2,4-cyclodiphosphate + NADH -> 1-hydroxy-2-methyl-2-(E)-butenyl 4-diphosphate + H2O + NAD+  (cytosol)
   Genes: gcpE

35. Pyridoxine 5'-phosphate synthase
   1-deoxy-D-xylulose 5-phosphate + NAD+ + O-Phospho-4-hydroxy-L-threonine -> CO2 + 2 H2O + H+ + NADH + Pyridoxine 5'-phosphate + Phosphate  (cytosol)
   Genes: pdxA and pdxJ

36. Pyridoxine 5'-phosphate oxidase, EC 1.4.3.5
   O2 + Pyridoxine 5'-phosphate -> Hydrogen peroxide + Pyridoxal 5'-phosphate  (cytosol)
   Genes: pdxH

37. D-alanine transaminase
   D-Alanine + Pyridoxal 5'-phosphate -> Pyridoxamine 5'-phosphate + Pyruvate  (cytosol)
   Genes: glyA or ybjU

38. Hypothetical enyme, EC 3.1.3.74
   H2O + Pyridoxamine 5'-phosphate -> Phosphate + Pyridoxamine  (cytosol)

39. Pyridoxamine kinase, EC 2.7.1.35
   ATP + Pyridoxamine -> ADP + H+ + Pyridoxamine 5'-phosphate  (cytosol)
   Genes: pdxK

40. Pyridoxamine 5'-phosphate oxidase, EC 1.4.3.5
   H2O + O2 + Pyridoxamine 5'-phosphate -> Hydrogen peroxide + Ammonium + Pyridoxal 5'-phosphate  (cytosol)
   Genes: pdxH

41. Alanine transaminase
   L-Alanine + Pyridoxal 5'-phosphate -> Pyridoxamine 5'-phosphate + Pyruvate  (cytosol)
   Genes: ybjU or glyA

42. Pyridoxal 5-phosphate phosphatase, EC 3.1.3.74
   H2O + Pyridoxal 5'-phosphate -> Phosphate + Pyridoxal  (cytosol)
   Genes: cof or UTI89_C4390 or ybhA

43. Pyridoxal kinase, EC 2.7.1.35
   ATP + Pyridoxal -> ADP + H+ + Pyridoxal 5'-phosphate  (cytosol)
   Genes: pdxY or pdxK

44. Pyridoxine 5-phosphate phosphatase, EC 3.1.3.74
   H2O + Pyridoxine 5'-phosphate -> Phosphate + Pyridoxine  (cytosol)
   Genes: ybhA

45. Pyridoxine kinase, EC 2.7.1.35
   ATP + Pyridoxine -> ADP + H+ + Pyridoxine 5'-phosphate  (cytosol)
   Genes: pdxK

46. Pyridoxine 5'-phosphate oxidase (anaerboic
   NAD+ + Pyridoxine 5'-phosphate -> H+ + NADH + Pyridoxal 5'-phosphate  (cytosol)

47. Thiazole phosphate synthesis
   ATP + Dehydroglycine + 1-deoxy-D-xylulose 5-phosphate + H+ + IscS with bound sulfur + NADPH -> 4-Methyl-5-(2-phosphoethyl)-thiazole + AMP + CO2 + 2 H2O + IscS sulfur acceptor protein + NADP+ + Diphosphate  (cytosol)
   Genes: iscS and thiF and thiH and yajK and UTI89_C3828

48. Thiamine-phosphate diphosphorylase, EC 2.5.1.3
   2-Methyl-4-amino-5-hydroxymethylpyrimidine diphosphate + 4-Methyl-5-(2-phosphoethyl)-thiazole + H+ -> Diphosphate + Thiamin monophosphate  (cytosol)
   Genes: thiE

49. Thiamine-phosphate kinase, EC 2.7.4.16
   ATP + Thiamin monophosphate -> ADP + Thiamine diphosphate  (cytosol)
   Genes: thiL

50. Thiamin pyrophosphatase, EC 3.6.1.-, 3.6.1.15
   H2O + Thiamine diphosphate -> H+ + Phosphate + Thiamin monophosphate  (cytosol)
   Genes: ymfB

51. ThDP adenylyl transferase, EC 2.7.7
   ADP + H+ + Thiamine diphosphate -> Adenosine thiamine triphosphate + Phosphate  (cytosol)

52. ISC Cysteine desulfuration
   L-Cysteine + IscS sulfur acceptor protein -> L-Alanine + IscS with bound sulfur  (cytosol)
   Genes: iscS

53. 8-amino-7-oxononanoate synthase, EC 2.3.1.47
   L-Alanine + Pimeloyl-[acyl-carrier protein] -> 8-Amino-7-oxononanoate + Acyl carrier protein + CO2  (cytosol)
   Genes: bioF

54. Adenosylmethionine-8-amino-7-oxononanoate transaminase, EC 2.6.1.62
   8-Amino-7-oxononanoate + S-Adenosyl-L-methionine <-> S-Adenosyl-4-methylthio-2-oxobutanoate + 7,8-Diaminononanoate  (cytosol)
   Genes: bioA

55. Dethiobiotin synthase, EC 6.3.3.3
   ATP + CO2 + 7,8-Diaminononanoate -> ADP + Dethiobiotin + 3 H+ + Phosphate  (cytosol)
   Genes: bioD

56. Biotin synthase
   [2Fe-2S] iron-sulfur cluster + S-Adenosyl-L-methionine + Dethiobiotin -> [2Fe-1S] desulfurated iron-sulfur cluster + Biotin + 5'-Deoxyadenosine + H+ + L-Methionine  (cytosol)
   Genes: bioB

57. ISC [2Fe-2S] regeneration
   [2Fe-1S] desulfurated iron-sulfur cluster + IscS with bound sulfur + IscU scaffold protein -> 4 H+ + IscS sulfur acceptor protein + IscU with bound [2Fe-2S] cluster  (cytosol)
   Genes: iscS and iscU

58. ISC [2Fe-2S] Synthesis II
   FADH2 + 2 Fe2+ + 2 IscS with bound sulfur + IscU with bound [2Fe-2S] cluster -> FAD + 6 H+ + 2 IscS sulfur acceptor protein + IscU with two bound [2Fe-2S] clusters  (cytosol)
   Genes: cyaY and iscS and iscU

59. ISC [4Fe-4S] Reduction
   FADH2 + 2 H+ + IscU with two bound [2Fe-2S] clusters -> FAD + IscU with bound [4Fe-4S] cluster  (cytosol)
   Genes: iscU

60. ISC [4Fe-4S] Transfer
   4 H+ + IscU with bound [4Fe-4S] cluster -> [4Fe-4S] iron-sulfur cluster + IscU scaffold protein  (cytosol)
   Genes: iscA and iscU

61. Iron-sulfur cluster damage (peroxide, spontaneous)
   2 [4Fe-4S] iron-sulfur cluster + Hydrogen peroxide + 2 H+ -> 2 [3Fe-4S] damaged iron-sulfur cluster + 2 Iron (Fe3+) + 2 H2O  (cytosol)
   Genes: none (spontaneous)

62. Iron-sulfur cluster repair
   [3Fe-4S] damaged iron-sulfur cluster + Fe2+ -> [4Fe-4S] iron-sulfur cluster  (cytosol)
   Genes: ytfE

63. Iron-sulfur cluster damage (nitrous oxide, spontaneous)
   2 [4Fe-4S] iron-sulfur cluster + 2 H+ + 2 Nitric oxide -> 2 [3Fe-4S] damaged iron-sulfur cluster + 2 Iron (Fe3+) + H2O + Nitrous oxide  (cytosol)
   Genes: none (spontaneous)

64. Fe(III) reduction
   FADH2 + 2 Iron (Fe3+) -> FAD + 2 Fe2+ + 2 H+  (cytosol)
   Genes: fre

65. Ferrochelatase, EC 4.99.1.1
   Fe2+ + Protoporphyrin -> 2 H+ + Protoheme  (cytosol)
   Genes: hemH

66. ISC [2Fe-2S] Synthesis
   FADH2 + 2 Fe2+ + 2 IscS with bound sulfur + IscU scaffold protein -> FAD + 6 H+ + 2 IscS sulfur acceptor protein + IscU with bound [2Fe-2S] cluster  (cytosol)
   Genes: cyaY and iscS and iscU

67. ISC [2Fe-2S] Transfer
   4 H+ + IscU with bound [2Fe-2S] cluster -> [2Fe-2S] iron-sulfur cluster + IscU scaffold protein  (cytosol)
   Genes: iscA and iscU

68. SUF [2Fe-2S] Synthesis
   ATP + FADH2 + 2 Fe2+ + H2O + SufBCD scaffold complex + 2 SufSE with bound sulfur -> ADP + FAD + 7 H+ + Phosphate + SufBCD with bound [2Fe-2S] cluster + 2 SufSE sulfur acceptor complex  (cytosol)
   Genes: cyaY and sufB and sufC and sufD and sufE and sufS

69. SUF [2Fe-2S] Synthesis II
   ATP + FADH2 + 2 Fe2+ + H2O + SufBCD with bound [2Fe-2S] cluster + 2 SufSE with bound sulfur -> ADP + FAD + 7 H+ + Phosphate + SufBCD with two bound [2Fe-2S] clusters + 2 SufSE sulfur acceptor complex  (cytosol)
   Genes: cyaY and sufB and sufC and sufD and sufE and sufS

70. SUF [4Fe-4S] Reduction
   FADH2 + 2 H+ + SufBCD with two bound [2Fe-2S] clusters -> FAD + SufBCD with bound [4Fe-4S] cluster  (cytosol)
   Genes: sufB and sufC and sufD

71. SUF [4Fe-4S] Transfer
   4 H+ + SufBCD with bound [4Fe-4S] cluster -> [4Fe-4S] iron-sulfur cluster + SufBCD scaffold complex  (cytosol)
   Genes: sufA and sufB and sufC and sufD

72. Lipoate synthase
   [4Fe-4S] iron-sulfur cluster + 2 S-Adenosyl-L-methionine + H+ + NAD+ + Octanoate (protein bound) -> [2Fe-2S] iron-sulfur cluster + 2 5'-Deoxyadenosine + 2 Fe2+ + Lipoate (protein bound) + 2 L-Methionine + NADH  (cytosol)
   Genes: lipA

73. 5'-deoxyadenosine nuclosidase
   5'-Deoxyadenosine + H2O -> 5'-deoxyribose + Adenine  (cytosol)
   Genes: mtn

74. Sirohydrochlorin ferrochelatase, EC 4.99.1.4
   Fe2+ + Sirohydrochlorin -> 3 H+ + Siroheme  (cytosol)
   Genes: cysG

75. SUF [2Fe-2S] regeneration
   [2Fe-1S] desulfurated iron-sulfur cluster + ATP + H2O + SufBCD scaffold complex + SufSE with bound sulfur -> ADP + 5 H+ + Phosphate + SufBCD with bound [2Fe-2S] cluster + SufSE sulfur acceptor complex  (cytosol)
   Genes: sufB and sufC and sufD and sufE and sufS

76. SUF [2Fe-2S] Transfer
   4 H+ + SufBCD with bound [2Fe-2S] cluster -> [2Fe-2S] iron-sulfur cluster + SufBCD scaffold complex  (cytosol)
   Genes: sufA and sufB and sufC and sufD

77. SUF Cysteine desulfuration
   L-Cysteine + SufSE sulfur acceptor complex -> L-Alanine + SufSE with bound sulfur  (cytosol)
   Genes: sufE and sufS

78. MoaD sulfuration (nadh, assumed)
   IscS with bound sulfur + MoaD Protein with bound AMP + NADH -> AMP + IscS sulfur acceptor protein + MoaD Protein with thiocarboxylate + NAD+  (cytosol)
   Genes: iscS and moaD

79. Molybdopterin synthase
   Cyclic pyranopterin monophosphate + Copper + 2 MoaD Protein with thiocarboxylate -> 5 H+ + 2 MoaD Protein with carboxylate + Molybdopterin  (cytosol)
   Genes: moaD and moaE

80. Molybdopterin synthase sulfurylase
   ATP + H+ + MoaD Protein with carboxylate -> MoaD Protein with bound AMP + Diphosphate  (cytosol)
   Genes: moeB

81. Molybdopterin adenylyltransferase, EC 2.7.7.75
   ATP + H+ + Molybdopterin -> Adenylated molybdopterin + Diphosphate  (cytosol)
   Genes: mog

82. Bis-molybdenum cofactor synthase
   Molybdenum cofactor + Adenylated molybdopterin -> AMP + Bis-molybdenum cofactor + Copper  (cytosol)
   Genes: moeA

83. Bis-molybdopterin guanine dinucleotide synthase (single GDP)
   Bis-molybdenum cofactor + GTP + H+ -> Bis-molybdopterin mono-guanine dinucleotide + Diphosphate  (cytosol)
   Genes: mobA or (mobA and mobB)

84. Bis-molybdopterin guanine dinucleotide synthase
   Bis-molybdopterin mono-guanine dinucleotide + GTP + H+ -> Bis-molybdopterin guanine dinucleotide + Diphosphate  (cytosol)
   Genes: mobA or (mobA and mobB)

85. Tungsten bispterin cofactor synthase
   Adenylated molybdopterin + Tungsten binding cofactor -> AMP + Tungsten bispterin cofactor + Copper  (cytosol)
   Genes: moeA

86. Tungsten bispterin guanine dinucleotide synthase (single GDP)
   Tungsten bispterin cofactor + GTP + H+ -> Tungsten bispterin cofactor mono-guanine dinucleotide + Diphosphate  (cytosol)
   Genes: mobA or (mobA and mobB)

87. Tungsten bispterin guanine dinucleotide synthase
   Tungsten bispterin cofactor mono-guanine dinucleotide + GTP + H+ -> Tungsten bispterin cofactor guanine dinucleotide + Diphosphate  (cytosol)
   Genes: mobA or (mobA and mobB)

88. Molybdenum cofactor synthase
   2 H+ + Molybdate + Adenylated molybdopterin -> AMP + Copper + H2O + Molybdenum cofactor  (cytosol)
   Genes: moeA

89. Molybdopterin cytidine dinucleotide synthase
   CTP + H+ + Molybdenum cofactor -> Molybdopterin cytosine dinucleotide + Diphosphate  (cytosol)
   Genes: ygfJ

90. Molybdopterin guanine dinucleotide synthase
   GTP + H+ + Molybdenum cofactor -> Molybdopterin guanine dinucleotide + Diphosphate  (cytosol)
   Genes: mobA or (mobA and mobB)

91. Tungsten pterin cofactor synthase
   2 H+ + Adenylated molybdopterin + Tungstate -> AMP + Copper + H2O + Tungsten binding cofactor  (cytosol)
   Genes: moeA

92. Thiazole phosphate synthesis
   ATP + L-Cysteine + 1-deoxy-D-xylulose 5-phosphate + L-Tyrosine -> 4-Hydroxy-benzyl alcohol + 4-Methyl-5-(2-phosphoethyl)-thiazole + L-Alanine + AMP + CO2 + H2O + H+ + Diphosphate  (cytosol)
   Genes: iscS and thiF and (thiH and thiG) and yajK and UTI89_C3828

93. Gamma-glutamylcysteine synthetase, EC 6.3.2.2
   ATP + L-Cysteine + L-Glutamate -> ADP + Gamma-L-Glutamyl-L-cysteine + H+ + Phosphate  (cytosol)
   Genes: gshA

94. Glutathione synthetase, EC 6.3.2.3
   ATP + Gamma-L-Glutamyl-L-cysteine + Glycine -> ADP + Reduced glutathione + H+ + Phosphate  (cytosol)
   Genes: gshB

95. Formaldehyde glutathione ligase (spontaneous), EC 4.4.1.22
   Formaldehyde + Reduced glutathione <-> Hydroxymethylglutathione  (cytosol)
   Genes: none (spontaneous)

96. Formaldehyde dehydrogenase, EC 1.1.1.284
   Hydroxymethylglutathione + NAD+ <-> S-Formylglutathione + H+ + NADH  (cytosol)
   Genes: adhC

97. S-Formylglutathione hydralase, EC 3.1.2.12
   S-Formylglutathione + H2O -> Formate + Reduced glutathione + H+  (cytosol)
   Genes: yeiG or yaiM

98. Glutathione oxidoreductase, EC 1.8.1.7
   Oxidized glutathione + H+ + NADPH <-> 2 Reduced glutathione + NADP+  (cytosol)
   Genes: gor

99. Glutamyl-tRNA synthetase, EC 6.1.1.17, 6.1.1.24
   ATP + L-Glutamate + TRNA (Glu) -> AMP + L-Glutamyl-tRNA(Glu) + Diphosphate  (cytosol)
   Genes: gltX

100. Glutamyl-tRNA reductase, EC 1.2.1.70
   L-Glutamyl-tRNA(Glu) + H+ + NADPH -> L-Glutamate 1-semialdehyde + NADP+ + TRNA (Glu)  (cytosol)
   Genes: hemA

101. Glutamate-1-semialdehyde aminotransferase, EC 5.4.3.8
   L-Glutamate 1-semialdehyde <-> 5-Amino-4-oxopentanoate  (cytosol)
   Genes: hemL

102. Porphobilinogen synthase, EC 4.2.1.24
   2 5-Amino-4-oxopentanoate -> 2 H2O + H+ + Porphobilinogen  (cytosol)
   Genes: hemB

103. Hydroxymethylbilane synthase, EC 2.5.1.61, 4.3.1.8
   H2O + 4 Porphobilinogen -> Hydroxymethylbilane + 4 Ammonium  (cytosol)
   Genes: hemC

104. Uroporphyrinogen-III synthase, EC 4.2.1.75
   Hydroxymethylbilane -> H2O + Uroporphyrinogen III  (cytosol)
   Genes: hemD

105. Uroporphyrinogen methyltransferase, EC 2.1.1.107
   2 S-Adenosyl-L-methionine + Uroporphyrinogen III -> 2 S-Adenosyl-L-homocysteine + Dihydrosirohydrochlorin + H+  (cytosol)
   Genes: hemX or cysG

106. Sirohydrochlorin dehydrogenase (NAD), EC 1.3.1.76
   Dihydrosirohydrochlorin + NAD+ -> H+ + NADH + Sirohydrochlorin  (cytosol)
   Genes: cysG

107. Sirohydrochlorin cobaltochelatase, EC 4.99.1.3
   Co2+ + Dihydrosirohydrochlorin -> Cobalt-precorrin-2 + 2 H+  (cytosol)
   Genes: cysG

108. Uroporphyrinogen decarboxylase (uroporphyrinogen III), EC 4.1.1.37
   4 H+ + Uroporphyrinogen III -> 4 CO2 + Coproporphyrinogen III  (cytosol)
   Genes: hemE

109. Coproporphyrinogen oxidase (O2 required), EC 1.3.3.3
   Coproporphyrinogen III + 2 H+ + O2 -> 2 CO2 + 2 H2O + Protoporphyrinogen IX  (cytosol)
   Genes: hemF

Subsystem: Cofactor and Prosthetic Group Biosynthesis